Automatic matches of the figure's words to Homo sapiens gene names (unchecked): MAVS, TBK1, IRF3

Caption: The signaling pathway of RIG-I. RIG-I distinguishes and binds to RNA/DNA via the CTD, subsequently exposing CARDs and catalyzing ATP hydrolysis. RIG-I interacts with its downstream adaptor molecule, MAVS, and activates two cytosolic protein kinase complexes, TBK1 and IKK. The TBK1 complex phosphorylates IRF-3/7 and induces type I interferon production, whereas the IKK complex activates NF-κB and promotes the production of proinflammatory cytokines.
Paper: Immune Regulator Retinoic Acid-Inducible Gene I (RIG-I) in the Pathogenesis of Cardiovascular Disease. Hao Wang, et al. Front Immunol. 2022;13:893204. PMC9178270, F1
Pathway figure: Immune Regulator Retinoic Acid-Inducible Gene I (RIG-I) in the Pathogenesis of Cardiovascular Disease
